bisphenol A (part 7 of 7)
Danio rerio, Comparative Toxicogenomics Database, MeSH C006780

- bisphenol A affects lipid metabolic process (PMID 34743883)
- bisphenol A affects lipid metabolic process, in Tissues (PMID 36152365)
- [bisphenol A affects lipid metabolic process] which affects the abundance of 11-octadecenoic acid, in Tissues (PMID 36152365)
- [bisphenol A affects lipid metabolic process] which affects the abundance of Docosahexaenoic Acids, in Tissues (PMID 36152365)
- [bisphenol A affects lipid metabolic process] which affects the abundance of Eicosapentaenoic Acid, in Tissues (PMID 36152365)
- [bisphenol A affects lipid metabolic process] which affects the abundance of glyceryl monostearate, in Tissues (PMID 36152365)
- [bisphenol A affects lipid metabolic process] which affects the abundance of Inositol, in Tissues (PMID 36152365)
- [bisphenol A affects lipid metabolic process] which affects the abundance of Myristic Acid, in Tissues (PMID 36152365)
- [bisphenol A affects lipid metabolic process] which affects the abundance of Palmitic Acid, in Tissues (PMID 36152365)
- [bisphenol A affects lipid metabolic process] which affects the abundance of stearic acid, in Tissues (PMID 36152365)
- [bisphenol A affects lipid metabolic process] which affects the secretion of Lipids, in Liver, Cell Line (PMID 33993092)
- [bisphenol A affects lipid metabolic process] which results in increased abundance of Lipids, in Embryo, Nonmammalian, Abdomen (PMID 36106391)
- graphene oxide affects the reaction [bisphenol A affects lipid metabolic process] (PMID 34743883)
- [azo rubin S co-treated with bisphenol A] results in increased lipid oxidation, in Embryo, Nonmammalian (PMID 38992409)
- bisphenol A results in decreased lipid oxidation, in Tissues (PMID 27750016)
- [bisphenol A results in decreased lipid oxidation] which results in decreased abundance of Malondialdehyde, in Tissues (PMID 27750016)
- bisphenol A results in increased lipid oxidation, in Embryo, Nonmammalian (PMID 29195089, 38992409)
- [bisphenol A results in increased lipid oxidation] which results in increased abundance of Malondialdehyde, in Embryo, Nonmammalian (PMID 29195089)
- [bisphenol A results in decreased swim bladder inflation] which results in decreased locomotion, in Embryo, Nonmammalian, Air Sacs (PMID 38860666)
- bisphenol A affects locomotion involved in locomotory behavior, in Body Regions (PMID 33243503)
- [bisphenol A affects swimming behavior] which affects locomotion involved in locomotory behavior (PMID 39216304)
- bisphenol A results in decreased locomotion involved in locomotory behavior (PMID 36851052, 37394128)
- [bisphenol A results in decreased otolith formation] which results in decreased locomotion involved in locomotory behavior, in Embryo, Nonmammalian (PMID 37752410)
- GDA protein inhibits the reaction [bisphenol A results in decreased locomotion involved in locomotory behavior] (PMID 36851052)
- Luteolin inhibits the reaction [[bisphenol A affects swimming behavior] which affects locomotion involved in locomotory behavior] (PMID 39216304)
- bisphenol A affects locomotory behavior (PMID 29078070)
- bisphenol A results in increased lysine-acetylated histone binding, in Embryo, Nonmammalian (PMID 33672782)
- [bisphenol A results in increased lysine-acetylated histone binding] which binds to ESR2B promoter, in Embryo, Nonmammalian (PMID 33672782)
- [bisphenol A results in increased lysine-acetylated histone binding] which binds to HAND2 promoter, in Embryo, Nonmammalian (PMID 33672782)
- [bisphenol A results in increased lysine-acetylated histone binding] which binds to KAT6A promoter, in Embryo, Nonmammalian (PMID 33672782)
- epigallocatechin gallate inhibits the reaction [[bisphenol A results in increased lysine-acetylated histone binding] which binds to ESR2B promoter], in Embryo, Nonmammalian (PMID 33672782)
- epigallocatechin gallate inhibits the reaction [[bisphenol A results in increased lysine-acetylated histone binding] which binds to HAND2 promoter], in Embryo, Nonmammalian (PMID 33672782)
- epigallocatechin gallate inhibits the reaction [[bisphenol A results in increased lysine-acetylated histone binding] which binds to KAT6A promoter], in Embryo, Nonmammalian (PMID 33672782)
- bisphenol A results in increased macrophage migration, in Head (PMID 37394128)
- bisphenol A results in decreased male courtship behavior (PMID 27855330)
- bisphenol A results in increased membrane lipid catabolic process, in Embryo, Nonmammalian, Abdomen (PMID 36106391)
- bisphenol A results in decreased memory (PMID 34808222)
- Fulvestrant inhibits the reaction [bisphenol A results in decreased memory] (PMID 34808222)
- bisphenol A results in increased metabolic process, in Body Regions (PMID 31352104)
- bisphenol A results in increased negative regulation of ATPase-coupled calcium transmembrane transporter activity, in Testis, Endoplasmic Reticulum (PMID 32563953)
- bisphenol A affects negative regulation of bone mineralization, in Embryo, Nonmammalian, Skull (PMID 36126548)
- bisphenol A results in increased negative regulation of catalase activity, in Embryo, Nonmammalian (PMID 37741213)
- bisphenol A results in increased negative regulation of embryonic development, in Embryo, Nonmammalian (PMID 37741213)
- bisphenol A results in increased negative regulation of glutathione biosynthetic process, in Embryo, Nonmammalian (PMID 37741213)
- bisphenol A results in increased negative regulation of glutathione peroxidase activity, in Embryo, Nonmammalian (PMID 36106391)
- [bisphenol A co-treated with bisphenol AF] results in increased negative regulation of heart rate, in Embryo, Nonmammalian (PMID 37418940)
- [bisphenol A co-treated with bisphenol B] results in increased negative regulation of heart rate, in Embryo, Nonmammalian (PMID 37418940)
- [bisphenol A co-treated with bisphenol F] results in increased negative regulation of heart rate, in Embryo, Nonmammalian (PMID 37418940)
- bisphenol A results in increased negative regulation of heart rate, in Fetal Heart (PMID 29738667)
- bisphenol A results in increased negative regulation of heart rate, in Embryo, Nonmammalian, Heart (PMID 32644799, 40466997)
- bisphenol A results in increased negative regulation of heart rate, in Embryo, Nonmammalian (PMID 37418940)
- bisphenol A results in increased negative regulation of locomotion, in Embryo, Nonmammalian (PMID 37741213)
- bisphenol A results in increased negative regulation of multicellular organism growth, in Embryo, Nonmammalian (PMID 29195089, 29803886)
- bisphenol A results in increased negative regulation of superoxide dismutase activity, in Embryo, Nonmammalian (PMID 37741213)
- bisphenol A results in increased negative regulation of testosterone biosynthetic process (PMID 34743883)
- graphene oxide promotes the reaction [bisphenol A results in increased negative regulation of testosterone biosynthetic process] (PMID 34743883)
- bisphenol A results in decreased neurogenesis, in Embryo, Nonmammalian, Brain (PMID 34679774)
- bisphenol A results in decreased neurogenesis, in Embryo, Nonmammalian, Spinal Cord (PMID 34679774)
- bisphenol A results in increased neurogenesis, in Embryonic Structures, Hypothalamus (PMID 25583509)
- bisphenol A results in increased neurogenesis, in Embryo, Nonmammalian, Neurons (PMID 36805134)
- bisphenol A results in increased neurogenesis, in Embryo, Nonmammalian, Neural Stem Cells (PMID 36805134)
- CYP19A1B protein affects the reaction [bisphenol A results in increased neurogenesis], in Embryonic Structures, Hypothalamus (PMID 25583509)
- Fadrozole inhibits the reaction [bisphenol A results in increased neurogenesis], in Embryonic Structures, Hypothalamus (PMID 25583509)
- Flutamide inhibits the reaction [bisphenol A results in increased neurogenesis], in Embryonic Structures, Hypothalamus (PMID 25583509)
- bisphenol A results in decreased neuromuscular junction development, in Motor Neurons, Neuromuscular Junction (PMID 29559645)
- bisphenol A affects nitric oxide metabolic process (PMID 37394128)
- [bisphenol A affects nitric oxide metabolic process] which results in increased abundance of Nitric Oxide, in Embryo, Nonmammalian (PMID 36106391)
- [bisphenol A affects nitric oxide metabolic process] which results in increased abundance of Nitric Oxide (PMID 37394128)
- AG 1879 inhibits the reaction [bisphenol A results in decreased oocyte maturation], in Oocytes (PMID 26490843)
- bisphenol A results in decreased oocyte maturation, in Oocytes (PMID 26490843)
- GPER1 protein affects the reaction [bisphenol A results in decreased oocyte maturation], in Oocytes (PMID 26490843)
- ilomastat inhibits the reaction [bisphenol A results in decreased oocyte maturation], in Oocytes (PMID 26490843)
- RTKI cpd inhibits the reaction [bisphenol A results in decreased oocyte maturation], in Oocytes (PMID 26490843)
- U 0126 inhibits the reaction [bisphenol A results in decreased oocyte maturation], in Oocytes (PMID 26490843)
- bisphenol A affects otic vesicle morphogenesis, in Ear, Inner (PMID 24744145)
- bisphenol A results in decreased otolith formation, in Embryo, Nonmammalian (PMID 37752410)
- EGFR protein affects the reaction [bisphenol A results in decreased otolith formation], in Embryo, Nonmammalian (PMID 37752410)
- GSK-2816126 inhibits the reaction [bisphenol A results in decreased otolith formation], in Embryo, Nonmammalian (PMID 37752410)
- OTOP1 protein inhibits the reaction [bisphenol A results in decreased otolith formation], in Embryo, Nonmammalian (PMID 37752410)
- STM protein inhibits the reaction [bisphenol A results in decreased otolith formation], in Embryo, Nonmammalian (PMID 37752410)
- U 0126 inhibits the reaction [bisphenol A results in decreased otolith formation], in Embryo, Nonmammalian (PMID 37752410)
- bisphenol A affects ovarian follicle atresia, in Ovary (PMID 39216304)
- bisphenol A results in increased ovarian follicle atresia, in Ovarian Follicle (PMID 29258955)
- bisphenol A affects ovarian follicle development, in Ovary (PMID 32208220)
- bisphenol A results in decreased oviposition (PMID 31352099)
- [Ketoconazole co-treated with bisphenol A] results in decreased oviposition (PMID 31352099)
- bisphenol A results in increased positive regulation of alkaline phosphatase activity, in Embryo, Nonmammalian (PMID 36106391)
- bisphenol A results in increased positive regulation of apoptotic DNA fragmentation, in Tissues (PMID 28083739)
- bisphenol A results in increased positive regulation of apoptotic process, in Embryo, Nonmammalian (PMID 32644799, 37741213)
- bisphenol A results in increased positive regulation of apoptotic process, in Pharynx, Chondrocytes (PMID 32208220)
- bisphenol A results in increased positive regulation of calcium ion import across plasma membrane, in Testis, Cell Membrane (PMID 32563953)
- bisphenol A results in increased positive regulation of cell death, in Gonadotrophs (PMID 29549734)
- bisphenol A results in increased positive regulation of cholesterol import, in Liver (PMID 36963593)
- bisphenol A results in increased positive regulation of cysteine-type endopeptidase activity involved in execution phase of apoptosis, in Tissues (PMID 28083739)
- bisphenol A results in increased positive regulation of cytolysis, in Testis (PMID 32563953)
- bisphenol A results in increased positive regulation of cytosolic calcium ion concentration, in Testis (PMID 32563953)
- bisphenol A results in decreased positive regulation of developmental growth, in Tail (PMID 27107150)
- bisphenol A results in decreased positive regulation of developmental growth, in Torso (PMID 27107150)
- bisphenol A results in decreased positive regulation of DNA methylation, in Testis (PMID 27120497)
- bisphenol A results in decreased positive regulation of DNA methylation, in Ovary (PMID 27120497)
- bisphenol A results in decreased positive regulation of female receptivity (PMID 27855330)
- bisphenol A results in decreased positive regulation of fertilization, in Ovum (PMID 27120497)
- bisphenol A results in increased positive regulation of glycogen biosynthetic process, in Liver (PMID 35598417)
- bisphenol A results in increased positive regulation of heart rate, in Heart (PMID 32208220)
- bisphenol A results in increased positive regulation of heart rate, in Embryo, Nonmammalian, Heart (PMID 36811785)
- bisphenol A results in increased positive regulation of hydrogen peroxide biosynthetic process, in Embryo, Nonmammalian (PMID 35835282)
- bisphenol A results in increased positive regulation of inositol 1,4,5-trisphosphate-sensitive calcium-release channel activity, in Testis (PMID 32563953)
- bisphenol A results in increased positive regulation of insulin secretion, in Serum (PMID 35598417)
- bisphenol A results in increased positive regulation of intracellular calcium activated chloride channel activity, in Testis, Cell Membrane (PMID 32563953)
- bisphenol A analog results in increased positive regulation of intracellular estrogen receptor signaling pathway, in Heart (PMID 36195136)
- bisphenol A results in increased positive regulation of intracellular estrogen receptor signaling pathway, in Fetal Heart, Truncus Arteriosus (PMID 29738667)
- bisphenol A results in increased positive regulation of intracellular estrogen receptor signaling pathway, in Fetal Heart, Heart Valves (PMID 29738667)
- bisphenol A results in increased positive regulation of intracellular estrogen receptor signaling pathway, in Liver (PMID 29738667, 36195136)
- bisphenol A results in increased positive regulation of intracellular estrogen receptor signaling pathway, in Tail, Somites (PMID 29738667)
- bisphenol A results in increased positive regulation of intracellular estrogen receptor signaling pathway, in Torso, Muscles (PMID 29738667)
- bisphenol A results in increased positive regulation of intracellular estrogen receptor signaling pathway, in Heart (PMID 36195136)
- ESR1 protein promotes the reaction [bisphenol A results in increased positive regulation of intracellular estrogen receptor signaling pathway], in Fetal Heart (PMID 29738667)
- ESR1 protein promotes the reaction [bisphenol A results in increased positive regulation of intracellular estrogen receptor signaling pathway], in Liver (PMID 29738667)
- bisphenol A results in increased positive regulation of leukocyte proliferation, in Neutrophils (PMID 29902668)
- bisphenol A results in increased positive regulation of lipid catabolic process, in Embryo, Nonmammalian (PMID 35835282, 37741213)
- bisphenol A results in increased positive regulation of lipid storage, in Liver (PMID 29723837)
- bisphenol A results in decreased positive regulation of locomotion involved in locomotory behavior (PMID 27855330)
- bisphenol A results in increased positive regulation of macrophage chemotaxis, in Tissues (PMID 33706241)
- bisphenol A results in decreased positive regulation of neuron death, in Motor Neurons (PMID 29559645)
- bisphenol A results in increased positive regulation of neutrophil chemotaxis, in Tissues (PMID 33706241)
- bisphenol A results in increased positive regulation of nitric oxide biosynthetic process, in Embryo, Nonmammalian (PMID 29195089, 37741213)
- bisphenol A results in increased positive regulation of oviposition, in Genitalia, Female (PMID 27120497)
- bisphenol A results in increased positive regulation of protein oxidation, in Embryo, Nonmammalian (PMID 35835282)
- bisphenol A results in increased positive regulation of reactive oxygen species biosynthetic process, in Embryo, Nonmammalian (PMID 29195089, 37741213)
- bisphenol A results in increased positive regulation of reactive oxygen species biosynthetic process, in Embryo, Nonmammalian, Abdomen (PMID 36106391)
- bisphenol A results in increased positive regulation of superoxide dismutase activity, in Embryo, Nonmammalian (PMID 29195089)
- bisphenol A results in increased positive regulation of triglyceride biosynthetic process, in Embryo, Nonmammalian, Heart (PMID 36811785)
- bisphenol A results in increased positive regulation of triglyceride biosynthetic process, in Blood, Plasma (PMID 36963593)
- bisphenol A results in increased positive regulation of triglyceride biosynthetic process, in Liver (PMID 36963593)
- bisphenol A results in increased positive regulation of voltage-gated calcium channel activity, in Testis, Cell Membrane (PMID 32563953)
- bisphenol A results in decreased psychomotor behavior (PMID 29559645)
- [bisphenol A co-treated with bisphenol B co-treated with bisphenol F co-treated with bisphenol AF] results in decreased P-type calcium transporter activity, in Embryo, Nonmammalian (PMID 37418940)
- bisphenol A results in decreased P-type calcium transporter activity, in Embryo, Nonmammalian (PMID 37418940)
- bisphenol A inhibits the reaction [Tetradecanoylphorbol Acetate results in increased reactive oxygen species biosynthetic process], in Embryo, Nonmammalian (PMID 28806546)
- bisphenol A affects reactive oxygen species metabolic process, in Embryo, Nonmammalian, Head (PMID 34679774)
- bisphenol A affects reactive oxygen species metabolic process, in Liver, Cell Line (PMID 33993092)
- [bisphenol A affects reactive oxygen species metabolic process] which results in increased abundance of Reactive Oxygen Species, in Embryo, Nonmammalian, Head (PMID 34679774)
- [bisphenol A affects reactive oxygen species metabolic process] which results in increased abundance of Reactive Oxygen Species, in Liver, Cell Line (PMID 33993092)
- [bisphenol A affects reactive oxygen species metabolic process] which results in increased abundance of Reactive Oxygen Species, in Ovarian Follicle (PMID 33254711)
- bisphenol A results in increased reactive oxygen species metabolic process (PMID 37394128)
- [bisphenol A results in increased reactive oxygen species metabolic process] which results in increased abundance of Reactive Oxygen Species (PMID 37394128)
- bisphenol A affects regulation of cholesterol metabolic process, in Blood, Plasma (PMID 36963593)
- bisphenol A results in decreased regulation of embryonic development, in Embryo, Nonmammalian (PMID 35835282)
- [azo rubin S co-treated with bisphenol A] affects regulation of heart rate, in Embryo, Nonmammalian, Heart (PMID 38992409)
- bisphenol A affects regulation of heart rate, in Heart (PMID 37394128)
- bisphenol A affects regulation of heart rate, in Embryo, Nonmammalian (PMID 36935584)
- bisphenol A affects regulation of heart rate, in Embryo, Nonmammalian, Cardiovascular System (PMID 33548570)
- bisphenol A affects regulation of heart rate, in Embryo, Nonmammalian, Heart (PMID 38992409)
- bisphenol A affects regulation of lipid metabolic process, in Blood, Plasma (PMID 36963593)
- bisphenol A affects regulation of MAPK cascade, in Testis (PMID 32563953)
- bisphenol A affects regulation of phosphatidylinositol 3-kinase signaling, in Testis (PMID 32563953)
- bisphenol A results in decreased skeletal system development, in Spine (PMID 35780740)
- bisphenol A affects social behavior, in Embryo, Nonmammalian (PMID 36805134)
- bisphenol A results in decreased social behavior (PMID 34808222)
- Fadrozole inhibits the reaction [bisphenol A results in decreased social behavior] (PMID 34808222)
- bisphenol A results in decreased spermatid development, in Testis (PMID 31352104)
- bisphenol A affects spermatogenesis, in Testis, Spermatocytes (PMID 34775058)
- bisphenol A results in decreased spermatogenesis, in Testis (PMID 27855330)
- bisphenol A results in decreased spermatogenesis, in Testis, Microphysiological Systems (PMID 39855486)
- graphene oxide affects the reaction [bisphenol A affects spermatogenesis], in Testis (PMID 34743883)
- [azo rubin S co-treated with bisphenol A] results in decreased superoxide dismutase activity, in Embryo, Nonmammalian (PMID 38992409)
- [bisphenol A co-treated with nonylphenol] results in decreased superoxide dismutase activity, in Embryonic Structures (PMID 21805498)
- bisphenol A results in decreased superoxide dismutase activity, in Embryonic Structures (PMID 21805498)
- bisphenol A results in decreased superoxide dismutase activity, in Ovary (PMID 39216304)
- bisphenol A results in decreased superoxide dismutase activity, in Embryo, Nonmammalian (PMID 34679774)
- bisphenol A results in decreased superoxide dismutase activity (PMID 37394128)
- bisphenol A results in increased superoxide dismutase activity, in Liver (PMID 31352104)
- bisphenol A results in increased superoxide dismutase activity, in Embryo, Nonmammalian (PMID 35835282, 38992409)
- Luteolin inhibits the reaction [bisphenol A results in decreased superoxide dismutase activity], in Ovary (PMID 39216304)
- bisphenol A affects swim bladder inflation, in Air Sacs (PMID 35780740)
- bisphenol A results in decreased swim bladder inflation, in Embryo, Nonmammalian (PMID 30248606, 36805134)
- bisphenol A results in decreased swim bladder inflation, in Embryo, Nonmammalian, Air Sacs (PMID 38860666)
- bisphenol A affects swimming behavior, in Embryo, Nonmammalian (PMID 36805134)
- bisphenol A affects swimming behavior (PMID 39216304)
- bisphenol A results in decreased swimming behavior (PMID 40466997)
- bisphenol A results in decreased testosterone biosynthetic process, in Plasma (PMID 28765074)
- [Ketoconazole co-treated with bisphenol A] results in decreased testosterone biosynthetic process, in Plasma (PMID 31352099)
- [azo rubin S co-treated with bisphenol A] results in decreased thigmotaxis, in Embryo, Nonmammalian (PMID 38992409)
- bisphenol A results in decreased thigmotaxis, in Embryo, Nonmammalian (PMID 37741213)
- bisphenol A results in decreased thigmotaxis (PMID 38730555)
- bisphenol A results in increased thigmotaxis (PMID 34808222)
- Fadrozole inhibits the reaction [bisphenol A results in increased thigmotaxis] (PMID 34808222)
- bisphenol A results in increased thyroid hormone generation, in Embryo, Nonmammalian (PMID 30639807)
- [bisphenol A results in increased thyroid hormone generation] which results in increased abundance of Triiodothyronine, in Embryo, Nonmammalian (PMID 30639807)
- bisphenol A results in increased triglyceride biosynthetic process, in Liver (PMID 31352104)
- bisphenol A results in increased triglyceride biosynthetic process, in Viscera (PMID 31352104)
- bisphenol A results in decreased triglyceride homeostasis, in Testis (PMID 32563953)
- [bisphenol A results in decreased triglyceride homeostasis] which results in increased abundance of Triglycerides, in Testis (PMID 32563953)
- bisphenol A affects triglyceride metabolic process, in Liver, Cell Line (PMID 33993092)
- [bisphenol A affects triglyceride metabolic process] which results in increased abundance of Triglycerides, in Liver (PMID 32143076)
- [bisphenol A affects triglyceride metabolic process] which results in increased abundance of Triglycerides, in Embryo, Nonmammalian (PMID 32143076, 36106391)
- bisphenol A results in increased vacuole organization, in Hepatocytes (PMID 31352104)
